uracil degradation III

Organism: Escherichia coli K-12 MG1655
Source: EcoCyc 27.1

Identifier: PWY0-1471
Synonyms: Rut pathway; Rut pyrimidine catabolic pathway
Pathway class: Uracil Degradation
Linked pathways: uracil -> H+ [out] + uracil [out] <=> H+ [in] + uracil [in]; 3-hydroxypropanoate -> excreted into the medium
Evidence: experimental
References: PMID 20400551, 16540542, 33839153

Summary:
General Background

Pyrimidine nucleotides can be catabolized through three different pathways. The best characterized is the reductive pathway (see thymine degradation and uracil degradation I (reductive)), in which the pyrimidine nucleotides are reduced to a β amino acid, CO2 and ammonia. The pathway is found in mammals, plants, some fungi and microorganisms [PMID 13428755, 13416173, 16655478, 16656066, 10656811]. The oxidative pathway (see uracil degradation II (oxidative)) is only found in a few bacterial species and has not been characterized nearly as well. In it, uracil is converted to urea and malonate via barbiturate [PMID 12981104, 14955523]. A third pathway, known as the Rut pathway, was discovered much later in Escherichia coli and other bacteria and is described here.

About This Pathway

E. coli is able to utilize pyrimidine nucleosides and bases as the sole source of nitrogen at room temperature. This novel pathway for pyrimidine degradation was discovered by a combination of functional and comparative genomics techniques including high-throughput microarray and phenotype analysis [PMID 16540542]. 

In the presence of a flavin reductase, pyrimidine monooxygenase RutA catalyzes the first step in this pathway, the ring opening of uracil at the C4 carbonyl by a novel flavin hydroperoxide-catalyzed mechanism [PMID 20369853, 20400551, 28661684, 32066967]. Ureidoacrylate amidohydrolase then hydrolyzes 3-ureidoacrylate, yielding carbamate and 3-aminoacrylate. In a spontaneous reaction, carbamate decomposes into one molecule each of ammonia and CO2. 3-Aminoacrylate can then hydrolyze either spontaneously or enzymatically, catalyzed by 3-aminoacrylate deaminase, to 3-oxopropanoate and a second molecule of ammonia. 3-Oxopropanoate appears to be toxic and can not be utilized further. The compound may be detoxified by one of two malonic semialdehyde reductases to 3-hydroxypropanoate, which is then excreted into the medium. The toxicity of 3-oxopropanoate appears to limit growth on pyrimidines as the sole source of nitrogen.

Enzymes that are encoded by the rut operon of E. coli, but are not essential for degradation of uracil in vitro, may catalyze one or more of the spontaneous reactions of this pathway [PMID 20400551, 33839153].

Reviews: [PMID 16595627, 17555842, 20562306]

Steps:
1. uracil + oxygen + FMNH2 + NADH => 3-ureidoacrylate + FMN + H2O + NAD+ + H+ (EC 1.14.99.46; RXN0-6444)
   enzyme: uracil oxygenase, encoded by rutA (b1012); cofactors: FMN; evidence: experimental, PMID 20369853, 20400551, 28661684
2. 3-ureidoacrylate + H2O => H+ + carbamate + aminoacrylate (RXN0-6460)
   enzyme: ureidoacrylate amidohydrolase, encoded by rutB (b1011); Km 3-ureidoacrylate 52 µM; kcat 3-ureidoacrylate 0.86 /s; evidence: experimental, PMID 20400551, 36599150
3. H+ + aminoacrylate + H2O => 3-oxopropanoate + ammonium (RXN0-6452; spontaneous)
   enzyme: 3-aminoacrylate deaminase, encoded by rutC (b1010); kcat aminoacrylate 0.866667 /s; evidence: experimental, PMID 33839153. Note: 3-aminoacrylate deaminase activity was determined in a coupled assay - utilizing RutB to generate the substrate, 3-aminoacrylate, from ureidoacrylate and measuring the NADPH-dependent rate of 3-oxopropanoate reduction by YdfG. The reaction also occurs spontaneously, with a Vmax of 9 nmol of NADPH consumed min^-1, compared to a Vmax of 39.9 nmol min^-1 when RutC was included in the assay [PMID 33839153].
4. 3-oxopropanoate + NADPH + H+ => 3-hydroxypropanoate + NADP+ (EC 1.1.1.298; RXN-8974)
   enzyme: malonic semialdehyde reductase, encoded by ydfG (b1539); evidence: experimental, PMID 20400551, 12535615, 30327558, 26925526
   enzyme: malonic semialdehyde reductase, encoded by rutE (b1008); evidence: experimental, PMID 20400551
5. carbamate + 2 H+ => ammonium + CO2 (EC 4.2.1.104; RXN0-5222; spontaneous)
   enzyme: putative carbamate decarboxylase, encoded by rutD (b1009); evidence: author statement, PMID 33839153
   follows step 2

Genes (6): rutA, rutB, rutC, ydfG, rutE, rutD
